Pathway figure: Proposed signaling pathways by which the Tec kinases regulate JNK activation, actin polymerization, and cytokine expression in LPS-stimulated neutrophils
Paper: Tec kinases Regulate Actin assembly and Cytokine expression in LPS-stimulated human Neutrophils via JNK activation. Rachel L. Zemans, et al. Cell Immunol. ;258(1):90-97. PMC2697619, F5
Possible Homo sapiens genes, matched automatically to the figure's text: CD14, LBP, TLR4, TEC, IL1B, SYK, CDC42

Caption: Schematic of proposed signaling pathways by which the Tec kinases regulate JNK activation, actin polymerization, and cytokine expression in LPS-stimulated neutrophils. Exposure to LPS results in Tec kinase translocation to the plasma membrane and activation, which is in turn critical for JNK activation. The Tec kinases regulate actin assembly as well as MCP-1, IL-6, and partially TNF-α upregulation in response to LPS stimulation in a JNK-dependent manner. The Tec kinases also play a role in IL-1β and TNF-α synthesis in response to LPS stimulation via a JNK-independent pathway. Notably, although p38 plays an important role in LPS-induced neutrophil functions, including NF-κB activation, cell adhesion, and IL-8 synthesis, its activation is independent of Tec kinase activity.
